Protein complexes predicted from mass spectrometry experiments, hu.MAP 3.0, confidence level 6 of 6 (1 is the highest)
Organism: Homo sapiens
Each line gives the genes, then the name.

MYL9, FLII, LRRFIP1, CCDC174, SHD, NAT9, DPY30, TCEAL2, TMOD4 -> Complex 13844.1
TMEM187, MRFAP1 -> Complex 13845.1
NT5C, NEUROG1, NT5M, RAB23 -> Complex 13846.1
TRAT1, TTC7B, HYCC2, CIMIP5 -> Complex 13847.1
MSC, PCMT1, ERP29, TLR1, ALDH16A1, DPEP3, TLR6, DERA -> Complex 13848.1
GALC, TRMT11, PYROXD2, OTUD6B -> Complex 13849.1
ARMS2, ANXA13, DEUP1 -> Complex 13850.1
P01562, IFNA2, IFNA7, IFNA5, IFNA14, IFNA17, IFNA6, IFNA4, IFNA16, ISG15, TRIM21, IFNA8, UBA7, UBR3, KDF1 -> Complex 13851.1
ACHE, DNASE1L1, GLB1L, CEMIP, ADAMTS14, PLXND1 -> Complex 13852.1
MFN2, UQCC6, MFN1, TMC1 -> Complex 13853.1
HMGN4, P04908, POLB, PARP1, XRCC6, XRCC5, RPA2, XRCC1, XPA, RPA1, RPA3, LIG3, XPC, SSBP1, SSRP1, RPA4, HLTF, RPAIN, CHD1L, APLF, HMCES, PRIMPOL, RSF1, PNKP, MACROD1, RNF146, TDP1, CLEC1B, PARP2 -> Complex 13854.1
POLQ, SMTN, CEP70, TRIM52, SAMD11, INVS -> Complex 13855.1
KRABD3, ALG13, CRIM1 -> Complex 13856.1
PIP4K2A, AFF3, PIP4K2B, GRM3, MEX3C, ARL6IP4, GPALPP1, ZNF786, PIP4K2C, PNISR, RTF1, DCUN1D1 -> Complex 13857.1
GSTM1, UCP1, C22orf15 -> Complex 13858.1
LYPLA1, ARHGEF16 -> Complex 13859.1
SHTN1, PAFAH1B1, PAFAH1B2, CGNL1, PAFAH1B3, DIXDC1, FAM124A, CCSER1, NDEL1, CCSER2, NDE1, ANKRD26 -> Complex 13860.1
SOD3, GGT1 -> Complex 13861.1
PPIB, SMR3A -> Complex 13862.1
SIVA1, CDK14, FGR, CCNO, CDKN1A, E2F5, RPE65, CCNB3 -> Complex 13863.1
DEPDC5, SHMT1, NPRL3, SAMTOR, SZT2, TMCO4, TIPE2, NPRL2, ITFG2, ZNF414, KICS2, TES, KPTN -> Complex 13864.1
GADD45A, ARL4C, TSEN54, TSEN2, TSEN15, TSEN34 -> Complex 13865.1
CPLX1, CCDC60, FAM32A -> Complex 13866.1
SPANXN5, DESI1, PRUNE1 -> Complex 13867.1
PDIA5, MYDGF -> Complex 13868.1
RAB39A, SUCLG2 -> Complex 13869.1
S100A13, SCRT2 -> Complex 13870.1
PRKD3, PRKD1 -> Complex 13871.1
TMEM129, TLDC2, ATP6V0E1, ATP6V1G1, RAPGEF3, ATP6V1G2, ATP6V1B1, ATP6V1B2, ATP6V1C1, ATP6V0C, ATP6V1E1, ATP6V1A, CLCN6, TCIRG1, ATP6V1F, VMA21, ATP6V0D2, ATP6V1C2, NCOA7, DMXL2, ATP6V1E2, ATP6V1G3, ROGDI, ATP6V0A4, TBC1D24, DMXL1, ATP6V0A2, WDR7, ATP6V1D -> Complex 13872.1
ARG1, GPR18 -> Complex 13873.1
PDXK, GNRHR -> Complex 13874.1
AMH, FHL3, TSLIG3C, TJAP1, KCTD1, ZSWIM9, HIPK1, MTURN, SHKBP1, RHBDF1, ZNF512B, KCTD15, HIPK2, MRTFB, THSD7A, KCTD3 -> Complex 13875.1
PLPP1, PLPP3, TNFRSF10C, SCAMP1, SPATA31D3, SLC19A1, SLC29A2, CD164L2, SLC29A4, SLC41A1, STEAP2, SLC46A1, TMEM47, TMEM175, SLC26A6, TMEM184C -> Complex 13876.1
ABLIM3, SEC31A, GNPDA1, GNPDA2, ACCS, ZNF426, AMDHD2 -> Complex 13877.1
HSD17B4, HYLS1, TRPC5 -> Complex 13878.1
TBKBP1, TRAF5, HTRA2, BBOX1, BCL10, CXCL1, CXCL2, CXCL3, SYCN, TRAF2, TRAF1, BIRC3, BIRC2, IKBKE, TANK, AZI2, DIABLO, TBK1, IRAK3 -> Complex 13879.1
GNAT3, RAP2B, OTUD3 -> Complex 13880.1
VILL, TCHH, NSMAF, ANKH, TBC1D14 -> Complex 13881.1
POTEJ, UBC, CAP2, PFN3 -> Complex 13882.1
TBX18, INKA2, TBX20 -> Complex 13883.1
